Astromicin (INN)
KEGG drug D07470

## Properties
  Formula: C17H35N5O6
  Exact mass: 405.2587
  Mol weight: 405.49
  Source: Micromonospora olivasterospora

## Efficacy
  Antibacterial, Protein biosynthesis inhibitor

## Targets
  30S ribosomal subunit

## Pathways of the targets
  Ribosome (ko03010)

## Interactions
  Drug interaction

## Class
  Antibacterial
  DG01447  Aminoglycoside antibiotic

## Classification
  Drug groups > Antibacterial > DG01447  Aminoglycoside antibiotic > DG01200  Astromicin
  Antimicrobials > Antibacterials > Protein biosynthesis inhibitor > Aminoglycoside

## Comment
  Same as: C17708
  Chemical structure group: DG01200

## Cross-references
  CAS: 55779-06-1
  PubChem: 51091798
  LigandBox: D07470
  NIKKAJI: J34.182G
